Glycine biosynthesis in Clostridium kluyveri (strain NBRC 12016)

Class: Amino-acid biosynthesis

Sub-pathway: glycine from L-serine
Step 1 of 1: Serine hydroxymethyltransferase, gene glyA (CKR_1180), UniProt B9E156, EC 2.1.2.1
  (6R)-5,10-methylene-5,6,7,8-tetrahydrofolate + glycine + H2O = (6S)-5,6,7,8-tetrahydrofolate + L-serine [RHEA:15481]
  Cofactors: pyridoxal 5'-phosphate
  Location: Cytoplasm
  Function: Catalyzes the reversible interconversion of serine and glycine with tetrahydrofolate (THF) serving as the one-carbon carrier. This reaction serves as the major source of one-carbon groups required for the biosynthesis of purines, thymidylate, methionine, and other important biomolecules. Also exhibits THF-independent aldolase activity toward beta-hydroxyamino acids, producing glycine and aldehydes, via a retro-aldol mechanism.
  Evidence for the pathway: by sequence model
